RHEA:46888: 3-deoxy-alpha-D-manno-octulosonate 8-oxidase

Enzyme classification: EC 1.1.3.48, 3-deoxy-alpha-D-manno-octulosonate 8-oxidase
Equation: 3-deoxy-alpha-D-manno-oct-2-ulosonate + O2 = 3,8-dideoxy-8-oxo-alpha-D-manno-octulosonate + H2O2
Left side:
- 3-deoxy-alpha-D-manno-oct-2-ulosonate [3-deoxy-α-D-manno-oct-2-ulosonate]: CHEBI:85986; formula C8H13O8, charge -1; SMILES O=C([O-])[C@@]1(O)C[C@@H](O)[C@@H](O)[C@@H]([C@H](O)CO)O1
- O2 [dioxygen]: CHEBI:15379; formula O2, charge 0; SMILES O=O
Right side:
- 3,8-dideoxy-8-oxo-alpha-D-manno-octulosonate [(7R)-6-deoxy-D-manno-oct-7-ulosuronate]: CHEBI:87090; formula C8H11O8, charge -1; SMILES O=C[C@@H](O)[C@H]1O[C@@](O)(C(=O)[O-])C[C@@H](O)[C@H]1O
- H2O2 [hydrogen peroxide]: CHEBI:16240; formula H2O2, charge 0; SMILES OO
Reaction SMILES (left to right): [H][C@]1([C@H](O)CO)O[C@@](O)(C(=O)[O-])C[C@@H](O)[C@H]1O.O=O>>[H][C@]1([C@H](O)C=O)O[C@@](O)(C(=O)[O-])C[C@@H](O)[C@H]1O.[H]OO[H]
Status: approved, chemically balanced.
Cross-references: MetaCyc RXN-16746; KEGG R11394

Enzymes curated in Swiss-Prot (1 proteins, 1 organisms):
- Shewanella oneidensis (strain ATCC 700550 / JCM 31522 / CIP 106686 / LMG 19005 / NCIMB 14063 / MR-1): kdnB, 3-deoxy-alpha-D-manno-octulosonate 8-oxidase (Q8EEB0; experimental; PMID:23413030)

Literature: PMID:23413030
